Candidate Homo sapiens genes, from OCR of the figure and alias matching: SNHG5, SOX2, CCND1, UPF1, CTNNB1, TCF4, NDUFA13, WNT1, WNT10A, WNT3A, NANOG, CD44

Caption: SNHG5 promotes the proliferation and cancer stem cell-like properties of HCC by regulating UPF1 and activating Wnt-signaling pathway.
Paper: LncRNA SNHG5 promotes the proliferation and cancer stem cell-like properties of HCC by regulating UPF1 and Wnt-signaling pathway. Yarui Li, et al. Cancer Gene Ther. 2022;29(10):1373-1383. PMC9576592, F7
Pathway figure: Schematic model depicting the functions of SNHG5 during the proliferation and cancer stem cell-like properties of HCC
